A mathematical model

Component membrane
  values: V = -86.2 millivolt, R = 8.314 joule per mole kelvin, T = 310 kelvin, F = 96.485 coulomb per millimole, Cm = 185 picoF, V_c = 16404 micrometre3, stim_start = 10 millisecond, stim_period = 1000 millisecond, stim_duration = 1 millisecond, stim_amplitude = -52 picoA per picoF
  i_Stim = {stim_amplitude if time - floor(time / stim_period) * stim_period >= stim_start and time - floor(time / stim_period) * stim_period <= stim_start + stim_duration; otherwise 0}
  d(V)/dtime = -(i_K1 + i_to + i_Kr + i_Ks + i_CaL + i_NaK + i_Na + i_b_Na + i_NaCa + i_b_Ca + i_p_K + i_p_Ca + i_Stim)
Component reversal_potentials
  values: P_kna = 0.03
  E_Na = R * T / F * ln(Na_o / Na_i)
  E_K = R * T / F * ln(K_o / K_i)
  E_Ks = R * T / F * ln((K_o + P_kna * Na_o) / (K_i + P_kna * Na_i))
  E_Ca = 0.5 * R * T / F * ln(Ca_o / Ca_i)
Component inward_rectifier_potassium_current
  values: g_K1 = 5.405 nanoS per picoF
  alpha_K1 = 0.1 / (1 + exp(0.06 * (V - E_K - 200)))
  beta_K1 = (3 * exp(0.0002 * (V - E_K + 100)) + 1 * exp(0.1 * (V - E_K - 10))) / (1 + exp((-0.5) * (V - E_K)))
  xK1_inf = alpha_K1 / (alpha_K1 + beta_K1)
  i_K1 = g_K1 * xK1_inf * sqrt(K_o / 5.4) * (V - E_K)
Component rapid_time_dependent_potassium_current
  values: g_Kr = 0.096 nanoS per picoF
  i_Kr = g_Kr * sqrt(K_o / 5.4) * Xr1 * Xr2 * (V - E_K)
Component rapid_time_dependent_potassium_current_Xr1_gate
  values: Xr1 = 0
  xr1_inf = 1 / (1 + exp((-26 - V) / 7))
  alpha_xr1 = 450 / (1 + exp((-45 - V) / 10))
  beta_xr1 = 6 / (1 + exp((V + 30) / 11.5))
  tau_xr1 = 1 * alpha_xr1 * beta_xr1
  d(Xr1)/dtime = (xr1_inf - Xr1) / tau_xr1
Component rapid_time_dependent_potassium_current_Xr2_gate
  values: Xr2 = 1
  xr2_inf = 1 / (1 + exp((V + 88) / 24))
  alpha_xr2 = 3 / (1 + exp((-60 - V) / 20))
  beta_xr2 = 1.12 / (1 + exp((V - 60) / 20))
  tau_xr2 = 1 * alpha_xr2 * beta_xr2
  d(Xr2)/dtime = (xr2_inf - Xr2) / tau_xr2
Component slow_time_dependent_potassium_current
  values: g_Ks = 0.245 nanoS per picoF
  i_Ks = g_Ks * Xs^2 * (V - E_Ks)
Component slow_time_dependent_potassium_current_Xs_gate
  values: Xs = 0
  xs_inf = 1 / (1 + exp((-5 - V) / 14))
  alpha_xs = 1100 / sqrt(1 + exp((-10 - V) / 6))
  beta_xs = 1 / (1 + exp((V - 60) / 20))
  tau_xs = 1 * alpha_xs * beta_xs
  d(Xs)/dtime = (xs_inf - Xs) / tau_xs
Component fast_sodium_current
  values: g_Na = 14.838 nanoS per picoF
  i_Na = g_Na * m^3 * h * j * (V - E_Na)
Component fast_sodium_current_m_gate
  values: m = 0
  m_inf = 1 / (1 + exp((-56.86 - V) / 9.03))^2
  alpha_m = 1 / (1 + exp((-60 - V) / 5))
  beta_m = 0.1 / (1 + exp((V + 35) / 5)) + 0.1 / (1 + exp((V - 50) / 200))
  tau_m = 1 * alpha_m * beta_m
  d(m)/dtime = (m_inf - m) / tau_m
Component fast_sodium_current_h_gate
  values: h = 0.75
  h_inf = 1 / (1 + exp((V + 71.55) / 7.43))^2
  alpha_h = {0.057 * exp((-(V + 80)) / 6.8) if V < -40; otherwise 0}
  beta_h = {2.7 * exp(0.079 * V) + 310000 * exp(0.3485 * V) if V < -40; otherwise 0.77 / (0.13 * (1 + exp((V + 10.66) / (-11.1))))}
  tau_h = 1 / (alpha_h + beta_h)
  d(h)/dtime = (h_inf - h) / tau_h
Component fast_sodium_current_j_gate
  values: j = 0.75
  j_inf = 1 / (1 + exp((V + 71.55) / 7.43))^2
  alpha_j = {((-25428) * exp(0.2444 * V) - 6.948e-06 * exp((-0.04391) * V)) * (V + 37.78) / 1 / (1 + exp(0.311 * (V + 79.23))) if V < -40; otherwise 0}
  beta_j = {0.02424 * exp((-0.01052) * V) / (1 + exp((-0.1378) * (V + 40.14))) if V < -40; otherwise 0.6 * exp(0.057 * V) / (1 + exp((-0.1) * (V + 32)))}
  tau_j = 1 / (alpha_j + beta_j)
  d(j)/dtime = (j_inf - j) / tau_j
Component sodium_background_current
  values: g_bna = 0.00029 nanoS per picoF
  i_b_Na = g_bna * (V - E_Na)
Component L_type_Ca_current
  values: g_CaL = 0.175 litre per farad second
  i_CaL = g_CaL * d * f * fCa * 4 * V * F^2 / (R * T) * (Ca_i * exp(2 * V * F / (R * T)) - 0.341 * Ca_o) / (exp(2 * V * F / (R * T)) - 1)
Component L_type_Ca_current_d_gate
  values: d = 0
  d_inf = 1 / (1 + exp((-5 - V) / 7.5))
  alpha_d = 1.4 / (1 + exp((-35 - V) / 13)) + 0.25
  beta_d = 1.4 / (1 + exp((V + 5) / 5))
  gamma_d = 1 / (1 + exp((50 - V) / 20))
  tau_d = 1 * alpha_d * beta_d + gamma_d
  d(d)/dtime = (d_inf - d) / tau_d
Component L_type_Ca_current_f_gate
  values: f = 1
  f_inf = 1 / (1 + exp((V + 20) / 7))
  tau_f = 1125 * exp((-(V + 27)^2) / 240) + 80 + 165 / (1 + exp((25 - V) / 10))
  d(f)/dtime = (f_inf - f) / tau_f
Component L_type_Ca_current_fCa_gate
  values: fCa = 1
  alpha_fCa = 1 / (1 + (Ca_i / 0.000325)^8)
  beta_fCa = 0.1 / (1 + exp((Ca_i - 0.0005) / 0.0001))
  gama_fCa = 0.2 / (1 + exp((Ca_i - 0.00075) / 0.0008))
  fCa_inf = (alpha_fCa + beta_fCa + gama_fCa + 0.23) / 1.46
  tau_fCa = 2
  d_fCa = (fCa_inf - fCa) / tau_fCa
  d(fCa)/dtime = {0 if fCa_inf > fCa and V > -60; otherwise d_fCa}
Component calcium_background_current
  values: g_bca = 0.000592 nanoS per picoF
  i_b_Ca = g_bca * (V - E_Ca)
Component transient_outward_current
  values: g_to = 0.294 nanoS per picoF
  i_to = g_to * r * s * (V - E_K)
Component transient_outward_current_s_gate
  values: s = 1
  s_inf = 1 / (1 + exp((V + 20) / 5))
  tau_s = 85 * exp((-(V + 45)^2) / 320) + 5 / (1 + exp((V - 20) / 5)) + 3
  d(s)/dtime = (s_inf - s) / tau_s
Component transient_outward_current_r_gate
  values: r = 0
  r_inf = 1 / (1 + exp((20 - V) / 6))
  tau_r = 9.5 * exp((-(V + 40)^2) / 1800) + 0.8
  d(r)/dtime = (r_inf - r) / tau_r
Component sodium_potassium_pump_current
  values: P_NaK = 1.362 picoA per picoF, K_mk = 1 millimolar, K_mNa = 40 millimolar
  i_NaK = P_NaK * K_o / (K_o + K_mk) * Na_i / (Na_i + K_mNa) / (1 + 0.1245 * exp((-0.1) * V * F / (R * T)) + 0.0353 * exp((-V) * F / (R * T)))
Component sodium_calcium_exchanger_current
  values: K_NaCa = 1000 picoA per picoF, K_sat = 0.1, alpha = 2.5, gamma = 0.35, Km_Ca = 1.38 millimolar, Km_Nai = 87.5 millimolar
  i_NaCa = K_NaCa * (exp(gamma * V * F / (R * T)) * Na_i^3 * Ca_o - exp((gamma - 1) * V * F / (R * T)) * Na_o^3 * Ca_i * alpha) / ((Km_Nai^3 + Na_o^3) * (Km_Ca + Ca_o) * (1 + K_sat * exp((gamma - 1) * V * F / (R * T))))
Component calcium_pump_current
  values: g_pCa = 0.825 picoA per picoF, K_pCa = 0.0005 millimolar
  i_p_Ca = g_pCa * Ca_i / (Ca_i + K_pCa)
Component potassium_pump_current
  values: g_pK = 0.0146 nanoS per picoF
  i_p_K = g_pK * (V - E_K) / (1 + exp((25 - V) / 5.98))
Component calcium_dynamics
  values: Ca_i = 0.0002 millimolar, Ca_o = 2 millimolar, Ca_SR = 0.2 millimolar, g = 1, tau_g = 2 millisecond, a_rel = 0.016464 millimolar per millisecond, b_rel = 0.25 millimolar, c_rel = 0.008232 millimolar per millisecond, K_up = 0.00025 millimolar, V_leak = 8e-05 per millisecond, Vmax_up = 0.000425 millimolar per millisecond, Buf_c = 0.15 millimolar, K_buf_c = 0.001 millimolar, Buf_sr = 10 millimolar, K_buf_sr = 0.3 millimolar, V_sr = 1094 micrometre3
  i_rel = (a_rel * Ca_SR^2 / (b_rel^2 + Ca_SR^2) + c_rel) * d * g
  i_up = Vmax_up / (1 + K_up^2 / Ca_i^2)
  i_leak = V_leak * (Ca_SR - Ca_i)
  g_inf = {1 / (1 + (Ca_i / 0.00035)^6) if Ca_i < 0.00035; otherwise 1 / (1 + (Ca_i / 0.00035)^16)}
  d_g = (g_inf - g) / tau_g
  d(g)/dtime = {0 if g_inf > g and V > -60; otherwise d_g}
  ddt_Ca_i_total = (-(i_CaL + i_b_Ca + i_p_Ca - 2 * i_NaCa)) / (2 * V_c * F) * Cm + i_leak - i_up + i_rel
  ddt_Ca_sr_total = V_c / V_sr * (i_up - (i_rel + i_leak))
  f_JCa_i_free = 1 / (1 + Buf_c * K_buf_c / (Ca_i + K_buf_c)^2)
  f_JCa_sr_free = 1 / (1 + Buf_sr * K_buf_sr / (Ca_SR + K_buf_sr)^2)
  d(Ca_i)/dtime = ddt_Ca_i_total * f_JCa_i_free
  d(Ca_SR)/dtime = ddt_Ca_sr_total * f_JCa_sr_free
Component sodium_dynamics
  values: Na_i = 11.6 millimolar, Na_o = 140 millimolar
  d(Na_i)/dtime = (-(i_Na + i_b_Na + 3 * i_NaK + 3 * i_NaCa)) * Cm / (V_c * F)
Component potassium_dynamics
  values: K_i = 138.3 millimolar, K_o = 5.4 millimolar
  d(K_i)/dtime = (-(i_K1 + i_to + i_Kr + i_Ks + i_p_K + i_Stim - 2 * i_NaK)) * Cm / (V_c * F)

This is A Model For Human Ventricular Tissue - epicardial cell variant (CellML model, repository ModelEngineering/ExplorerSB).

Publication: PMID 14656705

This variant of the model was created by Penny Noble of Oxford University, and represents the parameters given for the epicardial cell variant in Ten Tusscher et al. 2004. A stimulus protocol component has been added to the model to allow simulation of trains of action potentials. This file is known to run in OpenCell and COR to recreate the published results. The units have been checked and they are consistent.
ABSTRACT: The experimental and clinical possibilities for studying cardiac arrhythmias in human ventricular myocardium are very limited. Therefore, the use of alternative methods such as computer simulations is of great importance. In this article we introduce a mathematical model of the action potential of human ventricular cells that, while including a high level of electrophysiological detail, is computationally cost-effective enough to be applied in large-scale spatial simulations for the study of reentrant arrhythmias. The model is based on recent experimental data on most of the major ionic currents: the fast sodium, L-type calcium, transient outward, rapid and slow delayed rectifier, and inward rectifier currents. The model includes a basic calcium dynamics, allowing for the realistic modeling of calcium transients, calcium current inactivation, and the contraction staircase. We are able to reproduce human epicardial, endocardial, and M cell action potentials and show that differences can be explained by differences in the transient outward and slow delayed rectifier currents. Our model reproduces the experimentally observed data on action potential duration restitution, which is an important characteristic for reentrant arrhythmias. The conduction velocity restitution of our model is broader than in other models and agrees better with available data. Finally, we model the dynamics of spiral wave rotation in a two-dimensional sheet of human ventricular tissue and show that the spiral wave follows a complex meandering pattern and has a period of 265 ms. We conclude that the proposed model reproduces a variety of electrophysiological behaviors and provides a basis for studies of reentrant arrhythmias in human ventricular tissue.
The original paper reference is cited below:
A model for human ventricular tissue, K.H.W.J. ten Tusscher, D. Noble, P.J. Noble, and A.V. Panfilov, 2004, American Journal of Physiology , 286, H1573-H1589. PubMed ID: 14656705